Relations of Homo sapiens POM121L2 in Comparative Toxicogenomics Database, through Pathway Commons

POM121L2 is affected by aflatoxin B1 [PMID 27153756]; benzo[a]pyrene [PMID 27901495]; bisphenol A [PMID 31601247]; cadmium atom [PMID 24376830]; fulvestrant [PMID 31601247].